# PDPK2P (3-phosphoinositide dependent protein kinase 2, pseudogene)

Organism: Homo sapiens
Source: iPTMnet

Substrates (phosphorylation sites) (1):
- SGK1 (serum/glucocorticoid regulated kinase 1): T256 (SIGNOR); PMID 10191262
